PKNOX1: pathway-derived functional interactions
Reactome functional interaction network. Organism: Homo sapiens.

- PKNOX1 acts on and is inhibited (-) by [activation, inhibition, same reaction] EGR2.
- PKNOX1 acts on and is inhibited (-) by [activation, inhibition] HOXB3.
- PKNOX1 is acted on by [expression control, same reaction, shared input] EP300.
- PKNOX1 is acted on by [expression control] PBX3.
- PKNOX1 is functionally linked, without direction, to [same complex, same reaction, shared input] ASH2L, DPY30, H3-3A, H3C1, H3C15, H4C1, KDM6A, KMT2C, KMT2D, NCOA6, PAGR1, PAXIP1, POLR2A, POLR2B, POLR2C, POLR2D, POLR2E, POLR2F, POLR2G, POLR2H, POLR2I, POLR2J, POLR2K, POLR2L, RBBP5, WDR5.
- PKNOX1 is functionally linked, without direction, to [same complex, shared input] HOXB1, MAFB, MEIS1.
- PKNOX1 is functionally linked, without direction, to [same complex] CTCF, PBX1.
- PKNOX1 is functionally linked, without direction, to [same reaction, shared input] NCOA3, RARA, RARG, RXRA.
- PKNOX1 is functionally linked, without direction, to [same reaction] PIAS2.